An enzyme

[Reaction]
  [protein]-L-lysine + O2 + H2O = [protein]-(S)-2-amino-6-oxohexanoate + NH3 + H2O2

[Reactions in KEGG]
  Protein lysine + H2O + Oxygen <=> [Protein]-(S)-2-amino-6-oxohexanoate + Ammonia + Hydrogen peroxide (R04239)

[Substrates]
  [protein]-L-lysine; O2; H2O

[Products]
  [protein]-(S)-2-amino-6-oxohexanoate; NH3; H2O2

The enzyme described above: protein-lysine 6-oxidase
EC 1.4.3.13
Class: Oxidoreductases > Acting on the CH-NH2 group of donors > With oxygen as acceptor
Systematic name: protein-L-lysine:oxygen 6-oxidoreductase (deaminating)
Also called: lysyl oxidase

[Comment]
  Also acts on protein 5-hydroxylysine. This enzyme catalyses the final known enzymic step required for collagen and elastin cross-linking in the biosynthesis of normal mature extracellular matrices [4]. These reactions play an important role for the development, elasticity and extensibility of connective tissue. The enzyme is also active on free amines, such as cadaverine or benzylamine [4,5]. Some isoforms can also use [protein]-N(6)-acetyl-L-lysine as substrate deacetamidating the substrate [6].

[Orthologs]
  protein-lysine 6-oxidase (LOX, K00277): human LOX

[History]
  EC 1.4.3.13 created 1980, modified 1983

[References]
  Harris ED et al. Connective tissue amine oxidase. II. Purification and partial characterization of lysyl oxidase from chick aorta. Biochim Biophys Acta 341:332-44 (1974) PMID:4838158
  Rayton JK and Harris ED. Induction of lysyl oxidase with copper. Properties of an in vitro system. J Biol Chem 254:621-6 (1979) PMID:33171
  Stassen FL. Properties of highly purified lysyl oxidase from embryonic chick cartilage. Biochim Biophys Acta 438:49-60 (1976) PMID:7318
  Palamakumbura AH and Trackman PC. A fluorometric assay for detection of lysyl oxidase enzyme activity in biological samples. Anal Biochem 300:245-51 (2002) PMID:11779117
  Kagan HM et al. Influence of sequence and charge on the specificity of lysyl oxidase toward protein and synthetic peptide substrates. J Biol Chem 259:11203-7 (1984) PMID:6147351
  Rodriguez HM et al. Modulation of lysyl oxidase-like 2 enzymatic activity by an allosteric antibody inhibitor. J Biol Chem 285:20964-74 (2010) PMID:20439985
  Kim YM et al. The human lysyl oxidase-like 2 protein functions as an amine oxidase toward collagen and elastin. Mol Biol Rep 38:145-9 (2011) PMID:20306300
  Xu L et al. Post-translational modifications of recombinant human lysyl oxidase-like 2 (rhLOXL2) secreted from Drosophila S2 cells. J Biol Chem 288:5357-63 (2013) PMID:23319596
  Ma L et al. Lysyl Oxidase 3 Is a Dual-Specificity Enzyme Involved in STAT3 Deacetylation and  Deacetylimination Modulation. Mol Cell 65:296-309 (2017) PMID:28065600
